Phenylalanine, tyrosine and tryptophan biosynthesis in Lactococcus lactis
Subsystem of Koduru2022 - Lactococcus lactis subsp. lactis IL1403 (BioModels MODEL2210190010), a genome-scale metabolic model of Lactococcus lactis. It holds 33 reactions and 24 genes.

reaction | equation | compartment | EC | gene rule | PMID
DDPA: 3 deoxy D arabino heptulosonate 7 phosphate synthetase | D Erythrose 4 phosphate + H2O + Phosphoenolpyruvate → 2 Dehydro 3 deoxy D arabino heptonate 7 phosphate + Phosphate | cytoplasm | 2.5.1.54 | COBRAProtein162 or COBRAProtein163 | -
DHQS: 3 dehydroquinate synthase | 2 Dehydro 3 deoxy D arabino heptonate 7 phosphate → 3_Dehydroquinate + Phosphate | cytoplasm | 4.2.3.4 | COBRAProtein192 | -
DHQD: 3 dehydroquinate dehydratase | 3_Dehydroquinate ⇌ 3_Dehydroshikimate + H2O | cytoplasm | 4.2.1.10 | COBRAProtein191 | -
SHK3D: shikimate dehdrogenase | 3_Dehydroshikimate + H + Nicotinamide adenine dinucleotide phosphate reduced → NADP+ + Shikimate | cytoplasm | 1.1.1.25 | COBRAProtein486 | -
SHKK: shikimate kinase | ATP + Shikimate → ADP + H + Shikimate 5 phosphate | cytoplasm | 2.7.1.71 | COBRAProtein487 | -
PSCVT: 3 phosphoshikimate 1 carboxyvinyltransferase | Phosphoenolpyruvate + Shikimate 5 phosphate ⇌ 5 O 1 Carboxyvinyl 3 phosphoshikimate + Phosphate | cytoplasm | 2.5.1.19 | COBRAProtein451 | -
CHORS: chorismate synthase | 5 O 1 Carboxyvinyl 3 phosphoshikimate → Chorismate + Phosphate | cytoplasm | 4.2.3.5 | COBRAProtein128 | -
ANS1: anthranilate synthase | Chorismate + L_Glutamine → Anthranilate + L_Glutamate + H + Pyruvate | cytoplasm | 4.1.3.27 | COBRAProtein74 and COBRAProtein73 | -
ANPRT: anthranilate phosphoribosyltransferase | Anthranilate + 5 Phospho alpha D ribose 1 diphosphate → Diphosphate + N 5 Phospho D ribosyl anthranilate | cytoplasm | 2.4.2.18 | COBRAProtein72 | -
PRAI: phosphoribosylanthranilate isomerase | N 5 Phospho D ribosyl anthranilate ⇌ 1 2 Carboxyphenylamino 1 deoxy D ribulose 5 phosphate | cytoplasm | 5.3.1.24 | COBRAProtein607 | -
IGPS: indole 3 glycerol phosphate synthase | 1 2 Carboxyphenylamino 1 deoxy D ribulose 5 phosphate + H → C 3 Indolyl glycerol 3 phosphate + CO2 + H2O | cytoplasm | 4.1.1.48 | COBRAProtein313 | -
TRPS3: indole-3-glycerol-phosphate lyase | C 3 Indolyl glycerol 3 phosphate ⇌ Glyceraldehyde 3 phosphate + Indole | cytoplasm | 4.2.1.20 | COBRAProtein514 and COBRAProtein513 | -
TRPS2: tryptophan synthase indole | Indole + L_Serine → H2O + L_Tryptophan | cytoplasm | 4.2.1.20 | COBRAProtein514 and COBRAProtein513 | -
PHETA4: aromatic amino acid aminotransferase phenylalanine | Indolepyruvate + L_Phenylalanine ⇌ Phenylpyruvate + L_Tryptophan | cytoplasm | 2.6.1.58 | COBRAProtein61 or COBRAProtein60 or COBRAProtein59 | -
PHETA: aspartate transaminase | 2_Oxoglutarate + L_Phenylalanine ⇌ L_Glutamate + Phenylpyruvate | cytoplasm | 2.6.1.58 | COBRAProtein61 or COBRAProtein60 or COBRAProtein59 | -
TYRTA: aspartate transaminase | 2_Oxoglutarate + L_Tyrosine ⇌ 3 4 Hydroxyphenyl pyruvate + L_Glutamate | cytoplasm | 2.6.1.5 | COBRAProtein61 or COBRAProtein60 or COBRAProtein59 | -
TYRTA2: aromatic amino acid aminotransferase tyrosine | 4 Methyl 2 oxopentanoate + L_Tyrosine ⇌ 3 4 Hydroxyphenyl pyruvate + L_Leucine | cytoplasm | 2.6.1.5 | COBRAProtein61 or COBRAProtein60 or COBRAProtein59 | -
TYRTA3: aromatic amino acid aminotransferase tyrosine | S 3 Methyl 2 oxopentanoate + L_Tyrosine ⇌ 3 4 Hydroxyphenyl pyruvate + L_Isoleucine | cytoplasm | 2.6.1.5 | COBRAProtein61 or COBRAProtein60 or COBRAProtein59 | -
TYRTA5: aromatic amino acid aminotransferase tyrosine | Phenylpyruvate + L_Tyrosine ⇌ 3 4 Hydroxyphenyl pyruvate + L_Phenylalanine | cytoplasm | 2.6.1.5 | COBRAProtein61 or COBRAProtein60 or COBRAProtein59 | -
TYRTA4: aromatic amino acid aminotransferase tyrosine | Indolepyruvate + L_Tyrosine ⇌ 3 4 Hydroxyphenyl pyruvate + L_Tryptophan | cytoplasm | 2.6.1.5 | COBRAProtein61 or COBRAProtein60 or COBRAProtein59 | -
TRPTA2: aromatic amino acid aminotransferase tryptophan | 4 Methyl 2 oxopentanoate + L_Tryptophan ⇌ Indolepyruvate + L_Leucine | cytoplasm | 2.6.1.27 | COBRAProtein61 or COBRAProtein60 or COBRAProtein59 | -
TRPTA3: aromatic amino acid aminotransferase tryptophan | S 3 Methyl 2 oxopentanoate + L_Tryptophan ⇌ L_Isoleucine + Indolepyruvate | cytoplasm | 2.6.1.27 | COBRAProtein61 or COBRAProtein60 or COBRAProtein59 | -
PHETA3: aromatic amino acid aminotransferase phenylalanine | S 3 Methyl 2 oxopentanoate + L_Phenylalanine ⇌ L_Isoleucine + Phenylpyruvate | cytoplasm | 2.6.1.58 | COBRAProtein61 or COBRAProtein60 or COBRAProtein59 | -
PHPDC: Phenylpyruvate decarboxylase | H + Phenylpyruvate → CO2 + Phenylacetaldehyde | cytoplasm | 4.1.1.43 | COBRAProtein423 | -
PHPYROX: phenylpyruvate oxidation chemical | O2 + Phenylpyruvate → Benzaldehyde + H + Oxalate | cytoplasm | - | - | -
PHETA2: aromatic amino acid aminotransferase phenylalanine | 4 Methyl 2 oxopentanoate + L_Phenylalanine ⇌ L_Leucine + Phenylpyruvate | cytoplasm | 2.6.1.58 | COBRAProtein61 or COBRAProtein60 or COBRAProtein59 | -
AAAAT: aromatic amino acid aminotransferase | L_Glutamate + keto-Phenylpyruvate ⇌ 2_Oxoglutarate + L_Phenylalanine | cytoplasm | 2.6.1.57 | COBRAProtein61 or COBRAProtein61 | -
CHORM: chorismate mutase | Chorismate → Prephenate | cytoplasm | 5.4.99.5 | COBRAProtein127 | -
PPND: prephenate dehydrogenase | NAD+ + Prephenate → 3 4 Hydroxyphenyl pyruvate + CO2 + Nicotinamide adenine dinucleotide reduced | cytoplasm | 1.3.1.12 | COBRAProtein438 | -
PPHNDHT: prephenate dehydratase | H + Prephenate → CO2 + H2O + Phenylpyruvate | cytoplasm | 4.2.1.51 | COBRAProtein439 | -
ARGNAT_L: L arogenate 2 oxoglutarate aminotransferase | L-Arogenate + Oxaloacetate ⇌ L_Aspartate + Prephenate | cytoplasm | 2.6.1.79 | COBRAProtein61 | -
SHK3D2: shikimate dehdrogenase | 3_Dehydroshikimate + H + Nicotinamide adenine dinucleotide reduced → NAD+ + Shikimate | cytoplasm | 1.1.1.282 | COBRAProtein486 | -
AMID3: amidase | H2O + (Indol-3-yl)acetamide ⇌ Indole-3-acetate + Ammonium | cytoplasm | 3.5.1.4 | COBRAProtein375 or COBRAProtein374 | -

Genes: COBRAProtein72, COBRAProtein74, COBRAProtein73, COBRAProtein61, COBRAProtein60, COBRAProtein59, COBRAProtein127, COBRAProtein128, COBRAProtein162, COBRAProtein163, COBRAProtein191, COBRAProtein192, COBRAProtein313, COBRAProtein375, COBRAProtein374, COBRAProtein423, COBRAProtein438, COBRAProtein439, COBRAProtein451, COBRAProtein486, COBRAProtein487, COBRAProtein514, COBRAProtein513, COBRAProtein607